# conserved hypothetical protein (PA2613); also called ycaJ

Organism: Pseudomonas aeruginosa PAO1
Location: Cytoplasmic
General function: DNA replication, DNA repair, DNA recombination
Specific function: four-way junction helicase activity, DNA binding

## Gene Ontology
Function: four-way junction helicase activity; DNA binding
Process: DNA replication; DNA repair; DNA recombination